Hydrogen Sulfide
Ovis aries, Comparative Toxicogenomics Database, MeSH D006862

Effects on cell and tissue processes:
- Methylene Blue inhibits the reaction [[sodium bisulfide results in increased abundance of Hydrogen Sulfide] which results in decreased heart contraction], in Heart (PMID 30590764)
- [sodium bisulfide results in increased abundance of Hydrogen Sulfide] which results in decreased heart contraction, in Heart (PMID 30590764)
